Difethialone
KEGG compound C18695

[Properties]
Formula: C31H23BrO2S
Exact mass: 538.0602
Mol weight: 539.48

[Classification]
Pesticides > Pesticides > Rodenticides > Coumarin rodenticides

[Comment]
Same as: D09807

[Cross-references]
CAS: 104653-34-1
PubChem: 124489369
